MNXR152536: UDP-glucose:p-hydroxyphenylacetothiohydroximate S-beta-D-glucosyltransferase

Reaction: UDP (MNXM1102128) + H(+) (MNXM1) + p-Hydroxybenzyldesulphoglucosinolate (MNXM7616) = UDP-alpha-D-glucose (MNXM1364019) + p-Hydroxyphenylacetothiohydroximate (MNXM7617)
Mass and charge balanced.
Compounds:
- UDP (MNXM1102128; chebi:58223), C9H11N2O12P2, charge -3, SMILES O=C1C=CN([C@@H]2O[C@H](COP(=O)([O-])OP(=O)([O-])[O-])[C@@H](O)[C@H]2O)C(=O)N1
- H(+) (MNXM1; mnx:PROTON), H, charge 1, SMILES [H+]
- p-Hydroxybenzyldesulphoglucosinolate (MNXM7616; chebi:80982), C14H19NO7S, charge 0, SMILES OC[C@H]1O[C@@H](S/C(CC2=CC=C(O)C=C2)=N\O)[C@H](O)[C@@H](O)[C@@H]1O
- UDP-alpha-D-glucose (MNXM1364019; chebi:58885), C15H22N2O17P2, charge -2, SMILES O=C1C=CN([C@@H]2O[C@H](COP(=O)([O-])OP(=O)([O-])O[C@H]3O[C@H](CO)[C@@H](O)[C@H](O)[C@H]3O)[C@@H](O)[C@H]2O)C(=O)N1
- p-Hydroxyphenylacetothiohydroximate (MNXM7617; chebi:80981), C8H9NO2S, charge 0, SMILES O/N=C(\S)CC1=CC=C(O)C=C1
EC numbers: 2.4.1.195 (N-hydroxythioamide S-beta-glucosyltransferase)

The same reaction in each source database:
- KEGG R08661 (UDP-glucose:p-hydroxyphenylacetothiohydroximate S-beta-D-glucosyltransferase): p-Hydroxyphenylacetothiohydroximate + UDP-glucose <=> p-Hydroxybenzyldesulphoglucosinolate + UDP
- MetaCyc RXN-18761: UDP-alpha-D-glucose + (Z)-N-hydroxy-2-(4-hydroxyphenyl)acetimidothioate => desulfosinalbin + UDP
- ModelSEED rxn14194 (UDP-glucose:p-hydroxyphenylacetothiohydroximate S-beta-D-glucosyltransferase; R08661; UDP-glucose:p-hydroxyphenylacetothiohydroximateS-beta-D-glucosyltransferase): UDP-glucose + H+ + p-Hydroxyphenylacetothiohydroximate = UDP + p-Hydroxybenzyldesulphoglucosinolate
